Text mining of the figure suggests these Homo sapiens genes: ARC, EEF2, TRPC1, TRPC5
Text mining of the figure suggests these Mus musculus genes: Arc, Eef2, Trpc1, Trpc5

Caption: Hypothetical scheme of the involved pathway upon mGluR1/5 and TRPC1 activation in synaptic plasticityThe released glutamate activates AMPAR and NMDAR (following sufficient depolarization), along with the perisynaptic mGluR1/5, which, in turn, activates TRPC1/4 or TRPC1/5 heterotetramers or TRPC1 homotetramers. The activation of these channels including TRPC1 further depolarizes the postsynaptic terminal and induces an entry of Na+ and Ca2+. Ca2+ binds to CaM, which in turn activates eEF2 kinase that phosphorylates eEF2. peEF2 inhibits the global elongation but enhances ARC translation and other proteins translation within 5 min. On the other hand, Ca2+ entrance activates CaMK that triggers MEK1/2 activation, resulting in ERK phosphorylation. pERK acts on the transcription of many proteins including ARC, resulting in its late translation (within 60 min). ARC, in turn, probably through interacting with the endocytosis machinery leads to the endocytosis of the AMPAR, thus a reduction in the synaptic strength leading to LTD. Under resting conditions, FMRP functions as a translation suppressor, inhibiting the neuronal translation of some proteins, including ARC. Through an unknown mechanism (question mark), it also reduces mGluR5-induced currents. Upon mGluR5 activation, mGluR5 induces FMRP dephosphorylation, leading to FMRP inactivation, thus upregulating the translation of ARC and other proteins. In pathological conditions, such as FXS, FMRP loss leads to increased mGluR5-induced currents and to elevated protein levels resulting in a persistent form of LTD. TRPC1 inhibition results in the loss of eEF2 and ERK1/2 phosphorylation, along with a reduction in ARC protein increase level. This, in turn, reduces some of FXS symptoms, including mGluR-LTD persistence and AMPAR endocytosis. Other candidate proteins and other pathways could be involved
Paper: Conditional deletion of TRPC1 channel modulates synaptic plasticity, long term depression, and memory extinction in Fragile X syndrome mice. Farah Issa, et al. iScience. 2025 Aug 15;28(8). PMC12329558, F8
Pathway figure: Conditional deletion of TRPC1 channel modulates synaptic plasticity, long term depression, and memory extinction in Fragile X syndrome mice
